MNXR172191: 3',5'-nucleoside bisphosphate phosphatase

Reaction: N6-Methyl-3',5'-adenosine bisphosphate (MNXM1099669) + H2O (WATER) = N(6)-methyl-AMP (MNXM2259) + phosphate (MNXM9)
Not balanced or not checked.
Compounds:
- N6-Methyl-3',5'-adenosine bisphosphate (MNXM1099669; sabiorkM:30094)
- H2O (WATER; mnx:WATER), H2O, charge 0, SMILES [H]O[H]
- N(6)-methyl-AMP (MNXM2259; chebi:144842), C11H14N5O7P, charge -2, SMILES CNC1=NC=NC2=C1N=CN2[C@@H]1O[C@H](COP(=O)([O-])[O-])[C@@H](O)[C@H]1O
- phosphate (MNXM9; chebi:43474), HO4P, charge -2, SMILES [H]OP(=O)([O-])[O-]
EC numbers: 3.1.3.97 (3',5'-nucleoside bisphosphate phosphatase)

The same reaction in each source database:
- SABIO-RK 14302: H2O + N6-Methyl-3',5'-adenosine bisphosphate = Phosphate + N6-Methyl-AMP
